FGF signaling pathway
Danio rerio pathway, WikiPathways WP152
Classified as: fibroblast growth factor signaling pathway

Fibroblast growth factors, or FGFs, are a family of growth factors, with members involved in angiogenesis, wound healing, embryonic development and various endocrine signaling pathways. The FGFs are heparin-binding proteins and interactions with cell-surface-associated heparan sulfate proteoglycans have been shown to be essential for FGF signal transduction. FGFs are key players in the processes of proliferation and differentiation of wide variety of cells and tissues.
Source: Wikipedia (https://en.wikipedia.org/wiki/Fibroblast_growth_factor)

# = not represented in Agilent zebrafish 22k oligo set

How the pathway is wired (the order is not curated; it follows the arrows of the diagram):
1. fgfr3 -> PLC-gamma# (plcg1) (dashed line)
2. PLC-gamma# (plcg1) -> 1,2 diacylglycerol (dashed line)
3. cbl -| fgfr1 (fgfr1a)
4. FRS2 (frs2b) -> (ERK2 / mapk1 {P}, ERK1 / mapk3 {P})
5. (ERK2 / mapk1 {P}, ERK1 / mapk3 {P}) -> casanova / sox32 {P}
6. (ERK2 / mapk1 {P}, ERK1 / mapk3 {P}) -> (rps6kal, rps6kb1 (rps6kb1b), rps6ka3a)
7. (ERK2 / mapk1 {P}, ERK1 / mapk3 {P}) -> cPLA2 (pla2g4aa) (dashed line)
8. (ERK2 / mapk1 {P}, ERK1 / mapk3 {P}) -> AP-1
9. (ERK2 / mapk1 {P}, ERK1 / mapk3 {P}) -> (MNK2 / MKNK2 (mknk2b), MNK1 / MKNK1)
10. (ERK2 / mapk1 {P}, ERK1 / mapk3 {P}) -> (mapkapk2 (mapkapk2a), mapkapk5)
11. casanova / sox32 {P} -> sox17
12. (rps6kal, rps6kb1 (rps6kb1b), rps6ka3a) -| Bad (badb)
13. (rps6kal, rps6kb1 (rps6kb1b), rps6ka3a) -> (creb1a, creb1b)
14. Bad (badb) -> Mitochondrial Pathway of Apoptosis
15. (creb1a, creb1b) is linked to eEF2K [nucleus]
16. eEF2K [nucleus] -> fos (fosab) [nucleus] (dashed line)
17. AP-1 -> (cmyca, mycn, elk4 / sap1)
18. (cmyca, mycn, elk4 / sap1) -> srf (srfa) [nucleus]
19. srf (srfa) [nucleus] -> DNA [nucleus] (dashed line)
20. DNA [nucleus] -> fos (fosab) [nucleus] (dashed line)
21. (MNK2 / MKNK2 (mknk2b), MNK1 / MKNK1) -> (creb1a, creb1b)
22. (MNK2 / MKNK2 (mknk2b), MNK1 / MKNK1) -> (eIF4EB (eif4e1b), eIF4Ea)
23. snai1a -| cdh1
24. (sh3gl1 (sh3gl1b), sh3glb1 (sh3glb1b), sh3gl3 (sh3gl3b), sh3gl2 (sh3gl2a), sh3glb2 (sh3glb2b), sh3glb2 (sh3glb2a)) is linked to grb2 (grb2b)
25. (kRASa (zgc:55558), nRAS, Ras) -> braf {P}
26. braf {P} -> (mek1l (map2k1) {P}, mek2l (map2k2a) {P})
27. (mek1l (map2k1) {P}, mek2l (map2k2a) {P}) -> (ERK2 / mapk1 {P}, ERK1 / mapk3 {P})
28. rasgrf2 (rasgrf2b) -> nRAS
29. Calcium -> PKC / itpkc# (itpkca)
30. PKC / itpkc# (itpkca) -> (araf, RAF1l (raf1b), aRAFl)
31. (araf, RAF1l (raf1b), aRAFl) -> (ERK2 / mapk1 {P}, ERK1 / mapk3 {P})
32. chrd -| bmp4
33. (Tpl-2, mos) -> (mek1l (map2k1) {P}, mek2l (map2k2a) {P})
34. il17rd / sef -| grb2 (grb2b)
35. (spry-rp1# (spred1), spry4, spry2) -| (mek1l (map2k1) {P}, mek2l (map2k2a) {P})
36. (dusp6 / mkp3, dusp1 / MKP1) -| (ERK2 / mapk1 {P}, ERK1 / mapk3 {P})
37. (atf7a, atf3, egr2a, jun (mapkapk2a), egr1, egr2b, junb (junba), atf7b, atf2l#) -> DNA / transcription [nucleus] (dashed line)
38. fgf 3,8,17b (pea3 (etv4), spry4, sef / il17rd, spry2, etv5b, mkp3 / dusp6) -> (dusp6 / mkp3, il17rd / sef, spry-rp1# (spred1), dusp1 / MKP1, spry4, PTP1b (ptpn1), spry2)
39. Ras -> Ras

Also drawn, without a connecting line: (fgf17b, fgf20a#, fgf14#, fgf17a (fgf8b), fgf12# (fgf12a), fgf13l (fgf13b), fgf16#, fgf18a, fgf22#, fgf8 (fgf8a), fgf21, fgf18b, fgf10 (fgf10a), fgf2, fgf4, fgf23, fgf1 (fgf1a), fgf19#, fgf10b, fgf5, fgf7, fgf11# (fgf11a), fgf3, fgf6 (fgf6a), fgf24, fgf20b#, fgf13 (fgf13a)); mesoderm (flh (noto), ntl (tbxta), tbx6 (tbx16l), tbx16, pcdh8 (pcdh8.1)); fgf + NODAL; endoderm (gata5, sox17); fgf + other pathway (gsc, sip (gemin2)); tak1 (map3k7); mkk3 (map2k6); mkk4 (map2k4a); p38a / MAPK14a; jnk1 / MAPK8 (mapk8b); erk5 / MAPK7; SAPK3 / ERK6 (mapk12a); p38b / MAPK14b; fgfr2; fgfr4; fgfrl1a#; fgfrl1b; chch; fgfr1op2; shcbp1 / shc; ptpn11a; sos1; snai2; snai1b#; nr2f5; sox32 / cas; PTP1b (ptpn1); Elk-1 [nucleus]; ets1a; ets1b (etsrp); usf2 (usf1l); elk3 (elk4); sp1 [nucleus]; SP8 (sp8a); gbx1; SP8l (sp8b); gbx2; SP9

Members (128): fgf17, dusp6, noto, araf, etsrp, etv4, fgf20a, il17rd, mapk1, fgf14, mapkapk2a, mapk7, eif4e1b, map2k6, fgf8b, usf1l, snai1a, mapkapk5, fgf12a, fgf13b, fgf16, fgf18a, ptpn11a, fgfr4, fgf22, sh3gl1b, eef2k, eif4ea, spry4, srfa, fgf8a, spred1, atf7a, fgf21, fgf18b, shcbp1, mos, zgc:55558, tbxta, ets1, fgf10a, mapk14a, dusp1, fgf2, sh3glb1b, rps6kal, cdh1, rasgrf2b, fgf4, gata5, sp9, mycn, sox32, sox17, nras, grb2b, atf3, nr2f5, fgfr2, pla2g4aa, sp1, gsc, egr2a, plcg1, sh3gl3b, snai1b, fgf23, mapk8b, fgf1a, egr1, rps6kb1b, ptpn1, tbx16l, cbl, fgfr1op2, gemin2, fgf19, fgf10b, itpkca, spry2, creb1a, raf1b, fgf5, snai2, map2k4a, elk4, sef / il17rd, badb, gbx2, map3k7, fgfr3, sp8b, egr2b, etv5b, fgf7, sh3gl2a, sos1, sh3glb2b, mknk2b, gbx1, rps6ka3a, bmp4, fgfr1a, mapk14b, fgf11a, fgf3, mapk12a, sp8a, braf, junba, fgf6a, fgfrl1b, map2k1, fgf24, fgf20b, frs2b, chrd, tbx16, fgfrl1a, mapk3, sh3glb2a, atf7b, atf2, map2k2a, fosab, fgf13a, pcdh8.1, creb1b

Compounds: Calcium

Diagram labels: other MAPKs; Transcription; bmp-related; inhibitors; nodal related genes; Nodal; fin outgrowth (fgf10); feed back transcription
Notes on components:
- nr2f5: the original source is Craf (Dr:22) which links to nr2f5 Entrez Gene ID 30427, but craf (name) is recorded as alias for raf1a ID 30716
- PKC / itpkc# (itpkca): inositol 1,4,5-trisphosphate 3-kinase C
- rps6ka3a: Changed from rps6ka3# to rps6ka3a - the original UniGene ID Dr.21039 links now to human olfactory receptor
References:
- Krens SF et al. (2008) ERK1 and ERK2 MAPK are key regulators of distinct gene sets in zebrafish embryogenesis. BMC Genomics. PMID 18442396